GLI3 (GLI family zinc finger 3)
Homo sapiens, CollecTRI

Content: signed transcription factor to target gene interactions collected from curated and text-mined resources

Activated targets (13):
- CCND1 (cyclin D1): Pavlidis2021, SIGNOR; PMID 17419683, 19860666, 22465667
- CDKN2C (cyclin dependent kinase inhibitor 2C): Pavlidis2021; PMID 22465667
- COL10A1 (collagen type X alpha 1 chain): ExTRI, NTNU curated; PMID 17328886, 22072985
- CTNNB1 (catenin beta 1): Pavlidis2021; PMID 21452227
- FOS (Fos proto-oncogene, AP-1 transcription factor subunit): GEREDB; PMID 19729595
- FOXF1 (forkhead box F1): GEREDB; PMID 19049965
- FOXL1 (forkhead box L1): GEREDB; PMID 19049965
- GLI1 (GLI family zinc finger 1): ExTRI, NTNU curated, Pavlidis2021, SIGNOR, TFactS; PMID 10075717, 12435627, 14723851, 16571352, 19667090
- PTCH1 (patched 1): ExTRI, GEREDB, NTNU curated, Pavlidis2021, SIGNOR; PMID 10077605, 15087129, 16571352, 17419683, 19860666, 24276242, 28533268
- PTCH2 (patched 2): TFactS; PMID 14691458
- VMP1 (vacuole membrane protein 1): ExTRI, TRRUST; PMID 22535956
- WNT7B (Wnt family member 7B): Pavlidis2021; PMID 21452227
- WNT8B (Wnt family member 8B): ExTRI, Pavlidis2021; PMID 21452227, 22235033

Repressed targets (16):
- CDK6 (cyclin dependent kinase 6): Pavlidis2021; PMID 22465667, 30093555
- FGF8 (fibroblast growth factor 8): ExTRI, GEREDB, SIGNOR; PMID 12435361, 16922921, 17688467
- GNA14 (G protein subunit alpha 14): Pavlidis2021; PMID 29415007
- GNAT3 (G protein subunit alpha transducin 3): Pavlidis2021; PMID 29415007
- HAND2 (heart and neural crest derivatives expressed 2): Pavlidis2021; PMID 11850405
- HIP1 (huntingtin interacting protein 1): Pavlidis2021; PMID 16571352
- HLA-G (major histocompatibility complex, class I, G): TRRUST; PMID 23592762
- MYCN (MYCN proto-oncogene, bHLH transcription factor): SIGNOR; PMID 17419683, 19860666
- MYF5 (myogenic factor 5): ExTRI, GEREDB; PMID 15604102
- NOS2 (nitric oxide synthase 2): ExTRI, Pavlidis2021; PMID 19667090
- PITRM1 (pitrilysin metallopeptidase 1): GEREDB, Pavlidis2021; PMID 19877269
- RBP1 (retinol binding protein 1): Pavlidis2021; PMID 19667090
- SHH (sonic hedgehog signaling molecule): ExTRI, GEREDB, Pavlidis2021; PMID 12435627, 14602680, 18728187, 19906872, 20426846, 28533268, 9073443, 9152009
- TAS1R3 (taste 1 receptor member 3): Pavlidis2021; PMID 29415007
- TNFRSF10A (TNF receptor superfamily member 10a): HTRI, Pavlidis2021; PMID 20562908
- TRPM5 (transient receptor potential cation channel subfamily M member 5): Pavlidis2021; PMID 29415007

Targets with no sign in the literature, counted as activated by default (15):
- BCL2 (BCL2 apoptosis regulator): ExTRI, GEREDB; PMID 14555646
- CD5 (CD5 molecule): GEREDB; PMID 19667090
- FST (follistatin): ExTRI; PMID 18319260
- GLI3 (GLI family zinc finger 3): ExTRI; PMID 21262763, 23042389
- HLA-DRB1 (major histocompatibility complex, class II, DR beta 1): ExTRI; PMID 20562908
- HOXD13 (homeobox D13): GEREDB; PMID 19925654
- IFT88 (intraflagellar transport 88): ExTRI; PMID 16254602
- IGBP1 (immunoglobulin binding protein 1): ExTRI; PMID 18559511
- ITGAX (integrin subunit alpha X): ExTRI; PMID 11937543
- MED12 (mediator complex subunit 12): ExTRI; PMID 17000779
- PTHLH (parathyroid hormone like hormone): ExTRI, GEREDB; PMID 16284117, 17328886
- RNF123 (ring finger protein 123): ExTRI; PMID 19829694
- SMO (smoothened, frizzled class receptor): ExTRI, Pavlidis2021, TRRUST; PMID 15072830, 24276242
- WNT2 (Wnt family member 2): ExTRI; PMID 22235033, 9584130
- ZNF503 (zinc finger protein 503): GEREDB; PMID 18351672
